Organisms with evidence: Homo sapiens
Source: MetaCyc
The source copy stores no step order; order and directions below are inferred from shared metabolites.

Reactions in order:
1. UDP-α-D-glucose + a sphingosine ceramide => a β-D-glucosyl-N-acylsphingosine + UDP + H+ (EC 2.4.1.80)
   enzyme: ceramide glucosyltransferase [Homo sapiens], encoded by UGCG (Q16739); located in membrane, endoplasmic reticulum, cytoplasm, extracellular space
2. UDP-α-D-galactose + a β-D-glucosyl-N-acylsphingosine => a lactosylceramide + H+ + UDP (EC 2.4.1.274)
   enzyme: glucosylceramide β-1,4-galactosyltransferase [Homo sapiens], encoded by B4GALT6 (Q9UBX8)
3. UDP-N-acetyl-α-D-glucosamine + a lactosylceramide => a lactotriaosylceramide + UDP + H+ (EC 2.4.1.206)
   enzyme: lactosylceramide 1,3-N-acetyl-β-D-glucosaminyltransferase [Homo sapiens], encoded by B3GNT5 (Q9BYG0); located in membrane
4. UDP-α-D-galactose + a lactotriaosylceramide => a lactotetraosylceramide + UDP + H+ (EC 2.4.1.86)
   enzyme: lactotriaosylceramide β-1,3-galactosyltransferase [Homo sapiens], encoded by B3GALT5 (Q9Y2C3)
   enzyme: UDP-galactose:lactotriaosylceramide β-1,3-galactosyltransferase [Homo sapiens], encoded by B3GALT1 (Q9Y5Z6); located in membrane, Golgi apparatus
5. CMP-N-acetyl-β-neuraminate + a lactotetraosylceramide => a ganglioside 3'-isoLM1 + CMP + H+ (EC 2.4.3.9)
   enzyme: lactotetraosylceramide α-2,3-sialyltransferase [Homo sapiens], encoded by ST3GAL5 (UNQ2510/PRO5998); located in plasma membrane (sensu Animalia), Golgi apparatus
6. CMP-N-acetyl-β-neuraminate + a ganglioside 3'-isoLM1 => a ganglioside 3',6'-isoLD1 + CMP + H+ (EC 2.4.3.1)
   enzyme: ganglioside 3'-isoLM1 α-2,6-sialyltransferase [Homo sapiens], encoded by ST6GAL1 (P15907); located in membrane, Golgi apparatus
7. a lactotetraosylceramide + GDP-β-L-fucose => a III2-α-fucosyllactotetraosylceramide + GDP + H+ (EC 2.4.1.69)
   enzyme: lactotetraosylceramide α-2-fucosyltransferase [Homo sapiens], encoded by FUT2 (Q10981); located in Golgi apparatus, Golgi membrane
   follows step 4

Genes (8): UGCG, B4GALT6, B3GNT5, B3GALT5, B3GALT1, ST3GAL5, ST6GAL1, FUT2

This is the pathway lacto-series glycosphingolipids biosynthesis

Identifier: PWY-7839
Synonyms: lactoglycosphingolipids biosynthesis
Pathway class: Sphingolipid Biosynthesis
Part of: superpathway of glycosphingolipids biosynthesis
Expected taxonomic range: Metazoa
